Metabolism of Cofactors and Vitamins:Vitamin B14 metabolism in an organism that the file does not name
Subsystem of OptFlux repository model iCY1106, a genome-scale metabolic model of an organism that the file does not name. It holds 1 reaction and 1 gene.

- 2-oxoglutarate + o-phospho-4-hydroxy-l-threonine <=> l-glutamate + 3-hydroxy-4-phospho-hydroxy-alpha-ketobutyrate in the cytoplasm. phosphoserine aminotransferase (EC 2.6.1.52), encoded by MA-182-115.